Target: PTPN5
Organism: Homo sapiens
Identifier: P54829
Protein name: Tyrosine-protein phosphatase non-receptor type 5

Regulation collected from pathway and interaction resources:
- MAPK1 (Mitogen-activated protein kinase 1) acts on PTPN5 [HINT, HPRD, NetPath, PhosphoPoint, SPIKE, dbPTM; PMID 27880917, 28330616, 33961781, 9857190, 21777200]
- MAPK3 (Mitogen-activated protein kinase 3) activates PTPN5 [HINT, HPRD, NetPath, PhosphoPoint, SPIKE, Wang; PMID 27880917, 28330616, 33961781, 9857190]
- FYN (Tyrosine-protein kinase Fyn) acts on PTPN5 [HPRD, PhosphoPoint, SPIKE; PMID 11983687, 16713569]
- PRKACA (cAMP-dependent protein kinase catalytic subunit alpha) inhibits PTPN5 [CA1, Cui2007, Kinexus, Wang; PMID 10908600, 12483215]
- PPP3R1 (Calcineurin subunit B type 1) activates PTPN5 [CA1; PMID 12483215]
- Signalling regulators without a cited paper, each activates PTPN5: HAT1, KAT7 [Cui2007, Wang]; PPP3CA [Wang]
- Phosphorylation at Ser221 by PRKACA [KEA; PMID 12483215]
- Phosphorylation at Thr255 by MAPK1 [dbPTM; PMID 21777200]
- Phosphorylation at Ser268 by MAPK1 [dbPTM; PMID 21777200]
- Binding partners, no direction known: ITGB4 [Cui2007, Wang]; KIT [Cui2007, Wang]; KRT18 [Cui2007, Wang]

Intercellular roles and location: intracellular, transmembrane
NetPath pathways: Epidermal growth factor receptor (EGFR)